Organism: Haemophilus influenzae (strain 86-028NP)

Sub-pathway: D-ribose 5-phosphate from D-ribulose 5-phosphate (non-oxidative stage)
Step 1 of 1: Ribose-5-phosphate isomerase A, gene rpiA (NTHI0595), UniProt Q4QN79, EC 5.3.1.6
  aldehydo-D-ribose 5-phosphate = D-ribulose 5-phosphate [RHEA:14657]
  Function: Catalyzes the reversible conversion of ribose-5-phosphate to ribulose 5-phosphate.
  Evidence for the pathway: by sequence model

Sub-pathway: D-glyceraldehyde 3-phosphate and beta-D-fructose 6-phosphate from D-ribose 5-phosphate and D-xylulose 5-phosphate (non-oxidative stage)
Step 2 of 3: Transaldolase, gene tal (NTHI1293), UniProt Q4QLG9, EC 2.2.1.2
  D-sedoheptulose 7-phosphate + D-glyceraldehyde 3-phosphate = D-erythrose 4-phosphate + beta-D-fructose 6-phosphate [RHEA:17053]
  Location: Cytoplasm
  Function: Transaldolase involved in the non-oxidative phase in the pentose phosphate pathway. Catalyzes the reversible conversion of sedoheptulose-7-phosphate and D-glyceraldehyde 3-phosphate into erythrose-4-phosphate and beta-D-fructose 6-phosphate. Transaldolase is important for the balance of metabolites in the pentose-phosphate pathway.
  Evidence for the pathway: by sequence model

Pathway: pentose phosphate pathway (carbohydrate degradation) in Haemophilus influenzae (strain 86-028NP).
